Dihydrogeranylgeranyl diphosphate (cpd17569) in ModelSEED biochemistry

formula C20H36O7P2, charge -2; SMILES CC(C)=CCC/C(C)=C/CC[C@@H](C)CCC/C(C)=C/COP(=O)([O-])OP(=O)([O-])O; InChIKey YJGANOFPASCZBK-WCNZLWBOSA-L

Synonyms: dihydroGGPP; dihydrogeranylgeranyl pyrophosphate; dihydrogeranylgeranyl-PP

KEGG C17439; MetaCyc CPD-7002

Formed in:
- NADPH + H+ + Geranylgeranyl diphosphate => NADP + Dihydrogeranylgeranyl diphosphate (rxn14142, EC 1.3.1.-)
Consumed in:
- NADPH + H+ + Dihydrogeranylgeranyl diphosphate => NADP + Tetrahydrogeranylgeranyl diphosphate (rxn14094, EC 1.3.1.-)